ephx2 (ZFIN:ZDB-GENE-041212-70)
GO-CAM causal activity model. Organism: Danio rerio.

Annotated activities:
- ephx2 has epoxide hydrolase activity [direct assay: PMID 22665795]
- ephx2 acts causally upstream of or within hematopoietic progenitor cell differentiation [mutant phenotype: PMID 22665795]
- ephx2 acts causally upstream of or within venous blood vessel development [mutant phenotype: PMID 22665795]